N,N-diethyl-4-(phenylpiperidin-4-ylidenemethyl)benzamide
Rattus norvegicus, Comparative Toxicogenomics Database, MeSH C415566

N,N-diethyl-4-(phenylpiperidin-4-ylidenemethyl)benzamide results in decreased expression of mRNA:
- Ins2 (PMID 18539914)
